MNXR164195: reaction in the MetaNetX namespace

Reaction: a 1H-pyrrole-2-carbonyl-[PltL prolyl-carrier protein] (MNXM1089806) + FADH2 (MNXM1105762) + 3 H(+) (MNXM1) + O2 (MNXM735438) + chloride (MNXM735978) = FAD (MNXM1364149) + O-[S-(5-chloropyrrole-2-carbonyl)pantetheine-4'-phosphoryl]serine residue (MNXM742330) + 2 H2O (WATER)
Mass and charge balanced.
Compounds:
- a 1H-pyrrole-2-carbonyl-[PltL prolyl-carrier protein] (MNXM1089806; metacycM:PltL-pyrrole-2-carboxylate), C19H28N4O9PS*2, charge -1, SMILES [*]N[C@@H](COP(=O)([O-])OCC(C)(C)[C@@H](O)C(=O)NCCC(=O)NCCSC(=O)C1=CC=CN1)C([*])=O
- FADH2 (MNXM1105762; chebi:58307), C27H33N9O15P2, charge -2, SMILES CC1=CC2=C(C=C1C)N(C[C@H](O)[C@H](O)[C@H](O)COP(=O)([O-])OP(=O)([O-])OC[C@H]1O[C@@H](N3C=NC4=C3N=CN=C4N)[C@H](O)[C@@H]1O)C1=C(N2)C(=O)NC(=O)N1
- H(+) (MNXM1; mnx:PROTON), H, charge 1, SMILES [H+]
- O2 (MNXM735438; chebi:15379), O2, charge 0, SMILES O=O
- chloride (MNXM735978; chebi:17996), Cl, charge -1, SMILES [Cl-]
- FAD (MNXM1364149; chebi:57692), C27H33N9O15P2, charge 0, SMILES CC1=CC2=C(C=C1C)N(C[C@H](O)[C@H](O)[C@H](O)COP(=O)(O)OP(=O)(O)OC[C@H]1O[C@@H](N3C=NC4=C3N=CN=C4N)[C@H](O)[C@@H]1O)C1=NC(=O)NC(=O)C1=N2
- O-[S-(5-chloropyrrole-2-carbonyl)pantetheine-4'-phosphoryl]serine residue (MNXM742330; chebi:140221), C19H27ClN4O9PS*2, charge -1, SMILES [*]N[C@@H](COP(=O)([O-])OCC(C)(C)[C@@H](O)C(=O)NCCC(=O)NCCSC(=O)C1=CC=C(Cl)N1)C([*])=O
- H2O (WATER; mnx:WATER), H2O, charge 0, SMILES [H]O[H]

The same reaction in each source database:
- MetaCyc RXN-19081: a 1H-pyrrole-2-carbonyl-[PltL prolyl-carrier protein] + chloride + dioxygen + FADH2 => a 5-chloro-1H-pyrrole-2-carbonyl-[PltL prolyl-carrier protein] + 2 H2O + FAD
